Drug: Picenadol hydrochloride (USAN)
KEGG drug D05473

Properties
  Formula: C16H25NO. HCl
  Exact mass: 283.1703
  Mol weight: 283.83

Efficacy
  Analgesic

Comment
  an opioid agonist/antagonist

Cross-references
  CAS: 74685-16-8
  PubChem: 47207142
  LigandBox: D05473
